Srpk2 (SRSF protein kinase 2)
Rattus norvegicus, PhosphoSitePlus regulatory sites

Protein type: EC 2.7.11.1; KINASE; Kinase, protein; Protein kinase, CMGC; Protein kinase, Ser/Thr (non-receptor)
UniProt: NP_001100045

Modified sites with a known effect (1):
- T485 phosphorylation: PSRDRSRtVSASSTG | process: apoptosis, altered | PMID 19592491
